Zur regulon
Synechococcus sp. WH 8102, RegPrecise 3

Biological process: Zinc homeostasis
Effector: Zinc ion, (Zn2+)
Regulator family: FUR
Regulator locus tag: SYNW2401
Regulog: Zur - Cyanobacteria
Regulator type: Transcription factor
Regulation mode: repressor
Size: 4 genes in 3 operons
Method: comparative genomics reconstruction; positions are relative to the first gene's start codon

Regulated operons:
- cce_1485-cce_1486. Site: ATGAGAATGATTATCATTTTTAC at -83 (score 6.3). Genes: cce_1485 (SYNW0970): Predicted Mn/Zn chelate ABC transporter, ATP-binding protein; cce_1486 (SYNW0969): Predicted Mn/Zn chelate ABC transporter, permease protein.
- cce_1484. Site: GTAAAAATGATAATCATTCTCAT at 37 (score 6.3). Genes: cce_1484 (SYNW0971): Predicted Mn/Zn chelate ABC transporter, substrate-binding protein.
- smtA. Sites: CCGATAATGATTATCATTCTTTT at -105 (score 6.2); CCAATAATGAGAATTATTCTTAT at -79 (score 5.5). Genes: smtA (SYNW0359): Predicted zinc-binding metallothionein.
